Reactions with no subsystem in Plasmodium falciparum
Subsystem of Plata2010_P_falciparum_iTH366 (BioModels MODEL1007060000), a genome-scale metabolic model of Plasmodium falciparum. It holds 2 reactions.

- 3 Methyl 2 oxobutanoate [mitochondria] <=> 3 Methyl 2 oxobutanoate [cytosol]. 3MOBtmt, no gene assigned.
- 0.000223 10 Formyltetrahydrofolate [cytosol] + 0.000223 2 Octaprenyl 6 hydroxyphenol [mitochondria] + 0.1364 L Alanine [cytosol] + 0.000223 S Adenosyl L methionine [cytosol] + 0.1349 L Arginine [cytosol] + 0.6245 L Asparagine [cytosol] + 0.2994 L Aspartate [cytosol] + 60.01 ATP_C10H12N5O13P3 [cytosol] + 0.000576 Coenzyme A [cytosol] + 0.0437 CTP_C9H12N3O14P3 [cytosol] + 0.0674 L Cysteine [cytosol] + 0.02721 dATP_C10H12N5O12P3 [cytosol] + 0.00655 dCTP_C9H12N3O13P3 [cytosol] + 0.00655 dGTP_C10H12N5O13P3 [cytosol] + 0.02721 dTTP_C10H13N2O14P3 [cytosol] + 0.000223 Flavin adenine dinucleotide oxidized [cytosol] + 0.007106 Fe2_Fe [cytosol] + 0.007106 Fe3_Fe [cytosol] + 0.1353 L Glutamine [cytosol] + 0.3505 L Glutamate [cytosol] + 0.1827 Glycine_C2H5NO2 [cytosol] + 0.06241 GTP_C10H12N5O14P3 [cytosol] + 54.462 H2O_H2O [cytosol] + 0.1063 L Histidine [cytosol] + 0.3566 L Isoleucine [cytosol] + 0.3405 L Leucine [cytosol] + 0.5124 L Lysine [cytosol] + 0.1019 L Methionine [cytosol] + 0.000223 5 10 Methylenetetrahydrofolate [cytosol] + 0.001831 Nicotinamide adenine dinucleotide [cytosol] + 0.000447 Nicotinamide adenine dinucleotide phosphate [cytosol] + 0.011843 Ammonium_H4N [cytosol] + 0.12342 phosphatidylethanolamine_C3740H7244N100O800P100 [cytosol] + 0.1481 Phosphatidylcholine_C4040H7844N100O800P100 [cytosol] + 0.0519 holesterol_C27H46O [extraorganism] + 0.1823 L Phenylalanine [cytosol] + 0.000223 Protoheme_C34H30FeN4O4 [mitochondria] + 0.1085 L Proline [cytosol] + 0.000223 Pyridoxal 5 phosphate [cytosol] + 0.000223 Riboflavin_C17H20N4O6 [cytosol] + 0.3055 L Serine [cytosol] + 0.003948 Sulfate_O4S [cytosol] + 0.000223 5 6 7 8 Tetrahydrofolate [cytosol] + 0.000223 Thiamine diphosphate [cytosol] + 0.2045 L Threonine [cytosol] + 0.02095 L Tryptophan [cytosol] + 0.1379 L Tyrosine [cytosol] + 0.2219 UTP_C9H11N2O15P3 [cytosol] + 0.203 L Valine [cytosol] + 0.0479 Putrescine_C4H14N2 [cytosol] + 0.00959 Spermidine_C7H22N3 [cytosol] => 59.81 ADP_C10H12N5O10P2 [cytosol] + 59.81 H_H [cytosol] + 59.806 Phosphate_HO4P [cytosol] + 0.7739 Diphosphate_HO7P2 [cytosol]. biomass, no gene assigned.